SBML model, repository matthiaskoenig/sbmlutils: 3D-UngroupedModel-PLOS2012.ode

XPP model
This model was converted from XPP ode format to SBML using sbmlutils-0.1.5a6.
# from Rho and Prescott, PLoS Comput Biol 2012 # to be run in XPP # code for 3-D "ungrouped" model; see Fig 7 from paper
# DIFFERENTIAL EQUATIONS
dv/dt = (Istim-gna*minf(V)*(V-Vna)-gk*w*(V-VK)-gl*(V-Vl)-gsubNa*yNa*(V-Vna)-gsubK*yK*(V-Vk))/cap dw/dt = phi_w*(winf(V)-w)/tauw(V) dyNa/dt = phi_yna*(yna_inf(V)-yNa)/tauyna(V) dyK/dt = phi_yk*(yk_inf(V)-yK)/tauyk(V)
# FUNCTIONS AND PARAMETERS
minf(v)=.5*(1+tanh((v-beta_m)/gamma_m)) winf(v)=.5*(1+tanh((v-beta_w)/gamma_w)) yna_inf(v)=.5*(1+tanh((v-beta_y)/gamma_y)) yk_inf(v)=.5*(1+tanh((v-beta_y)/gamma_y))
tauw(v)=1/cosh((v-beta_w)/(2*gamma_w)) tauyna(v)=1/cosh((v-beta_y)/(2*gamma_y)) tauyk(v)=1/cosh((v-beta_y)/(2*gamma_y))
param Istim=0 param vna=50,vk=-100,vl=-70 param gk=20,gl=2,gna=20 param beta_m=-1.2,gamma_m=18 param beta_w=-13,gamma_w=10 # for some simulations, beta_w was -21 param phi_w=.15
# This code is designed to implement either a subthreshold Na or K current by setting the corresponding gsub to >0 # Leave the other gsub at 0 param gsubNa=0,gsubK=0 param beta_y=-23,gamma_y=9, param phi_yna=0.3,phi_yk=0.15 param cap=2
# INITIAL CONDITIONS yNa(0)=0 yK(0)=0 V(0)=-70 w(0)=0.000025
# ALWAYS USE EULER! - Actually this is only true for noise @ total=10000,dt=.05,xlo=-100,xhi=60,ylo=-.125,yhi=.6,xp=v,yp=w @ meth=euler @ MAXSTOR=1000000,bounds=10000
done
This file has been produced by sbmlutils.
Copyright © 2017 Matthias Koenig
Redistribution and use of any part of this model, with or without modification, are permitted provided that the following conditions are met:
Redistributions of this SBML file must retain the above copyright notice, this list of conditions and the following disclaimer.
Redistributions in a different form must reproduce the above copyright notice, this list of conditions and the following disclaimer in the documentation and/or other materials provided with the distribution.


Rules and equations
- (variable not named in the file) = (Istim - gna * minf(V) * (V - Vna) - gk * w * (V - VK) - gl * (V - Vl) - gsubNa * yNa * (V - Vna) - gsubK * yK * (V - Vk)) / cap
- (variable not named in the file) = phi_w * (winf(V) - w) / tauw(V)
- (variable not named in the file) = phi_yna * (yna_inf(V) - yNa) / tauyna(V)
- (variable not named in the file) = phi_yk * (yk_inf(V) - yK) / tauyk(V)
- (variable not named in the file) = 0.5 * (1 + tanh((v - beta_m) / gamma_m))
- (variable not named in the file) = 0.5 * (1 + tanh((v - beta_w) / gamma_w))
- (variable not named in the file) = 0.5 * (1 + tanh((v - beta_y) / gamma_y))
- (variable not named in the file) = 0.5 * (1 + tanh((v - beta_y) / gamma_y))
- (variable not named in the file) = 1 / cosh((v - beta_w) / (2 * gamma_w))
- (variable not named in the file) = 1 / cosh((v - beta_y) / (2 * gamma_y))
- (variable not named in the file) = 1 / cosh((v - beta_y) / (2 * gamma_y))

Functions
- max(x, y) = {x if x > y; otherwise y}
- min(x, y) = {x if x < y; otherwise y}
- heav(x) = {0 if x < 0; 1 if x > 0}

Parameters
Istim = 0; vna = 50; vk = -100; vl = -70; gk = 20; gl = 2; gna = 20; beta_m = -1.2; gamma_m = 18; beta_w = -13; gamma_w = 10; phi_w = 0.15
gsubNa = 0; gsubK = 0; beta_y = -23; gamma_y = 9; phi_yna = 0.3; phi_yk = 0.15; cap = 2; yNa = 0; yK = 0; V = -70; w = 2.5e-05